Transport systems of one family in the Transporter Classification Database (Putative transport proteins).

The DotA proteinBacteriaDotA of Legionella pneumophila
  Protein: Q9LAU5 - DotA - Legionella pneumophila - 10 TMS - Cell membrane / Multi-pass membrane protein
  PMIDs: 11927981

The TraY proteinBacteriaTraY of plasmid R64
  Protein: Q9WW95 - TraY - Salmonella typhimurium - 7 TMS - Cell membrane / Multi-pass membrane protein
  PMIDs: 7991676, 1917882, 9393692, 9603870, 8300611, 8014987

Conjugal transfer protein, TraY, of 886 aas and 8 TMSs in a 4 + 4 TMS arrangement, with a large hydrophilic domain between the two TM domains. Involved in DNA recognition and transfer (Taki et al. 1998; Lum and Schildbach 1999; Williams and Schildbach 2007). The conjugative transfer of antibiotic resistance genes in S. enterica Typhimurium under intestinal conditions has been examined (He and Ahn 2014).
  Example: TraY of Escherichia coli
  Substrates: protein polypeptide chain, deoxyribonucleic acid
  Protein: D3H4Q2 - Putative membrane protein - Escherichia coli O44:H18 (strain 042 / EAEC) - 8 TMS

Conjugal transfer protein, TraY, of 716 aas and 11 TMSs in a 5 + 6 TMS arrangement, with a large hydrophilic domain between the two TM domains. Involved in DNA recognition and transfer.
  Example: TraY of E. coli
  Substrates: protein polypeptide chain, deoxyribonucleic acid
  Protein: WP_061358437.1 - conjugal transfer protein - Escherichia coli - 9 TMS

Name of this entry: The DotA/TraY (DotA/TraY) Family (TC 9.B.40).